microRNA: hsa-miR-6737-3p
Species: Homo sapiens
Database: miRTarBase
Content: experimentally tested microRNA to target interactions; genes are those of the organism named

Weak evidence from HITS-CLIP, PMID 19536157 (5):
- PAFAH2 (platelet activating factor acetylhydrolase 2)
- ASB11 (ankyrin repeat and SOCS box containing 11)
- TMEM151B (transmembrane protein 151B)
- CBLL1 (Cbl proto-oncogene like 1)
- KBTBD11 (kelch repeat and BTB domain containing 11)

Weak evidence from HITS-CLIP, PMID 23313552 (6):
- BAMBI (BMP and activin membrane bound inhibitor)
- BRWD1 (bromodomain and WD repeat domain containing 1)
- HNRNPA1 (heterogeneous nuclear ribonucleoprotein A1)
- HNRNPA1L2 (heterogeneous nuclear ribonucleoprotein A1 like 2)
- RPL35 (ribosomal protein L35)
- SLC2A1 (solute carrier family 2 member 1)

Weak evidence from HITS-CLIP, PMID 23824327 (11):
CCR5 CYP24A1 DICER1 FAM163A ING5 LRIF1 MOB3C NFAM1 PCDHA4 SLC67A1-AS STRN

Weak evidence from HITS-CLIP, PMID 27418678 (1):
- PSMB5 (proteasome 20S subunit beta 5)

Weak evidence from PAR-CLIP, PMID 20371350 (4):
CELF1, GPR137B, LMNB1, TTLL5

Weak evidence from PAR-CLIP, PMID 21572407 (5):
CLIP4, GDE1, WDR82P1, MYLIP, DNAJC28

Weak evidence from PAR-CLIP, PMID 22012620 (1):
- AP4S1 (adaptor related protein complex 4 subunit sigma 1)

Weak evidence from PAR-CLIP, PMID 22291592 (1):
- GLDN (gliomedin)

Weak evidence from PAR-CLIP, PMID 23446348 (2):
CEBPG, SLIT1

Weak evidence from PAR-CLIP, PMID 23592263 (4):
- CSRP2 (cysteine and glycine rich protein 2)
- DNAJC8 (DnaJ heat shock protein family (Hsp40) member C8)
- NUFIP2 (nuclear FMR1 interacting protein 2)
- SRSF3 (serine and arginine rich splicing factor 3)

Weak evidence from PAR-CLIP, PMID 24398324 (1):
SKIL

Weak evidence from PAR-CLIP, PMID 26701625 (4):
- HDAC7 (histone deacetylase 7)
- PAPOLG (poly(A) polymerase gamma)
- TCF3 (transcription factor 3)
- VASH1 (vasohibin 1)

Weak evidence from PAR-CLIP, PMID 27292025 (3):
CEP57, ERCC1, OPRK1
